Organism: Rhodopseudomonas palustris (strain ATCC BAA-98 / CGA009)

Sub-pathway: dUMP from dCTP (dUTP route)
Step 2 of 2: Deoxyuridine 5'-triphosphate nucleotidohydrolase, gene dut (RPA0080), UniProt P61911, EC 3.6.1.23
  dUTP + H2O = dUMP + diphosphate + H(+) [RHEA:10248]
  Cofactors: Mg(2+)
  Evidence for the pathway: by sequence model

Pathway: dUMP biosynthesis (pyrimidine metabolism) in Rhodopseudomonas palustris (strain ATCC BAA-98 / CGA009).
